Pathway: GMP biosynthesis via salvage pathway
Organism: Pectobacterium atrosepticum (strain SCRI 1043 / ATCC BAA-672) (Erwinia carotovora subsp. atroseptica)

Class: Purine metabolism

Sub-pathway: GMP from guanine
Step 1 of 1: Xanthine-guanine phosphoribosyltransferase, gene gpt (ECA3466), UniProt Q6D1I0, EC 2.4.2.-, 2.4.2.22
  guanine + 5-phospho-alpha-D-ribose 1-diphosphate => GMP + diphosphate [RHEA:25424]
  xanthine + 5-phospho-alpha-D-ribose 1-diphosphate => XMP + diphosphate [RHEA:10800]
  hypoxanthine + 5-phospho-alpha-D-ribose 1-diphosphate => IMP + diphosphate [RHEA:17973]
  Cofactors: Mg(2+)
  Location: Cell inner membrane; Peripheral membrane protein
  Function: Purine salvage pathway enzyme that catalyzes the transfer of the ribosyl-5-phosphate group from 5-phospho-alpha-D-ribose 1-diphosphate (PRPP) to the N9 position of the 6-oxopurines guanine and xanthine to form the corresponding ribonucleotides GMP (guanosine 5'-monophosphate) and XMP (xanthosine 5'-monophosphate), with the release of PPi. To a lesser extent, also acts on hypoxanthine.
  Evidence for the pathway: by sequence model
